A KEGG ortholog group

Pathways
- Viral replication (map03240)

Functional classification
- KEGG Orthology (KO) > Brite Hierarchies > Viral protein families > Viral proteins
- Enzymes > 2. Transferases > 2.7  Transferring phosphorus-containing groups > 2.7.7  Nucleotidyltransferases > 2.7.7.7  DNA-directed DNA polymerase
- Viral proteins > dsDNA viruses > Poxviridae

The ortholog described above: Poxviridae DNA polymerase
KEGG ortholog K25268
Symbol: POL
EC: 2.7.7.7, 3.1.11.-

References
- Gammon DB and Evans DH. The 3'-to-5' exonuclease activity of vaccinia virus DNA polymerase is essential and plays a role in promoting virus genetic recombination. J Virol 83:4236-50 (2009) doi:10.1128/JVI.02255-08
